Curated chemical-gene interactions, Comparative Toxicogenomics Database (part 1 of 2)
Organism: Rattus norvegicus

Interactions in context:
- [COL2A1 protein co-treated with Freund's Adjuvant] results in increased abundance of the compound (PMID 24709313)
- Dexamethasone inhibits the reaction [[COL2A1 protein co-treated with Freund's Adjuvant] results in increased abundance of the compound] (PMID 24709313)
- [geniposide co-treated with phellodendrine co-treated with magnoflorine co-treated with Chlorogenic Acid co-treated with crocin co-treated with Flavonoids co-treated with Berberine Alkaloids] inhibits the reaction [[COL2A1 protein co-treated with Freund's Adjuvant] results in increased abundance of the compound] (PMID 24709313)
- huang-lien-chieh-tu-tang inhibits the reaction [[COL2A1 protein co-treated with Freund's Adjuvant] results in increased abundance of the compound] (PMID 24709313)
- [SC 560 results in decreased activity of PTGS1 protein] which results in increased abundance of the compound (PMID 19629487)

Effects on cell and tissue processes:
- [acetosulfame affects amine metabolic process] which results in decreased abundance of the compound, in Feces (PMID 35588986)
- [Acetaminophen affects amino acid biosynthetic process] which results in increased abundance of the compound, in Plasma (PMID 32479839)
- [1,2-bis(2,4,6-tribromophenoxy)ethane affects cellular metabolic process] which results in increased abundance of the compound, in Serum (PMID 38969211)
- [Gallic Acid results in decreased cellular response to gamma radiation] which affects the abundance of the compound, in Serum (PMID 38894622)
- [N-(4-methoxybenzyl)-N'-(5-nitro-1,3-thiazol-2-yl)urea results in decreased cellular response to gamma radiation] which affects the abundance of the compound, in Serum (PMID 38894622)
- [Resveratrol results in decreased cellular response to ionizing radiation] which results in decreased abundance of the compound, in Serum (PMID 36458495)
- caryophyllene inhibits the reaction [[Ethylene Glycol affects creatine metabolic process] which results in decreased abundance of the compound], in Urine (PMID 34468068)
- [Ethylene Glycol affects creatine metabolic process] which results in decreased abundance of the compound, in Urine (PMID 34468068)
- 18alpha-glycyrrhetinic acid inhibits the reaction [[bisphenol A affects creatinine metabolic process] which results in increased abundance of the compound], in Serum (PMID 39722417)
- [2-amino-1-methyl-6-phenylimidazo(4,5-b)pyridine results in increased creatinine metabolic process] which results in increased abundance of the compound, in Feces (PMID 33945839)
- [2-anthramine affects creatinine metabolic process] which results in increased abundance of the compound, in Serum (PMID 31714650)
- 3-methyladenine inhibits the reaction [Berberine inhibits the reaction [[Cisplatin affects creatinine metabolic process] which results in increased abundance of the compound]], in Serum (PMID 39645019)
- [4-cresol sulfate results in decreased creatinine metabolic process] which results in increased abundance of the compound, in Serum (PMID 23325087)
- 4-hydroxyphenylglycine inhibits the reaction [[Streptozocin affects creatinine metabolic process] which results in increased abundance of the compound], in Serum (PMID 35072544)
- 5,7,3',4'-tetramethylluteolin inhibits the reaction [[Methotrexate affects creatinine metabolic process] which results in increased abundance of the compound], in Serum (PMID 33530773)
- 5-aminoisoquinoline inhibits the reaction [[Cisplatin affects creatinine metabolic process] which results in increased abundance of the compound], in Plasma (PMID 29599129)
- 6-chloro-2,3,4,9-tetrahydro-1H-carbazole-1-carboxamide inhibits the reaction [[Dietary Fats affects creatinine metabolic process] which results in increased abundance of the compound], in Serum (PMID 31981641)
- [6-hydroxy-5-((p- sulfophenyl)azo)-2-naphthalenesulfonic acid disodium salt affects creatinine metabolic process] which results in increased abundance of the compound, in Serum (PMID 30280050)
- 7-hydroxycoumarin inhibits the reaction [[Cisplatin affects creatinine metabolic process] which results in increased abundance of the compound], in Serum (PMID 33522649)
- 7-hydroxycoumarin inhibits the reaction [[Glycerol affects creatinine metabolic process] which results in increased abundance of the compound], in Serum (PMID 34409680)
- [9,10-Dimethyl-1,2-benzanthracene affects creatinine metabolic process] which results in increased abundance of the compound, in Plasma (PMID 32623939)
- [Acetaminophen affects creatinine metabolic process] which results in increased abundance of the compound, in Serum (PMID 31777137, 35020164)
- Acetylcysteine inhibits the reaction [[Acetaminophen affects creatinine metabolic process] which results in increased abundance of the compound], in Serum (PMID 35020164)
- Acetylcysteine inhibits the reaction [[Fenitrothion results in decreased creatinine metabolic process] which results in increased abundance of the compound], in Serum (PMID 30639957)
- [Acrylamide affects creatinine metabolic process] which results in increased abundance of the compound, in Serum (PMID 38348719)
- [Acrylamide results in decreased creatinine metabolic process] which results in increased abundance of the compound, in Plasma (PMID 29913234)
- [[adefovir co-treated with Probenecid] affects creatinine metabolic process] which results in increased abundance of the compound, in Serum (PMID 35114312)
- [Adenine affects creatinine metabolic process] which results in increased abundance of the compound, in Plasma (PMID 35753429)
- [Aflatoxin B1 affects creatinine metabolic process] which results in increased abundance of the compound, in Body Regions (PMID 32418920)
- agomelatine inhibits the reaction [[Dietary Fats results in decreased creatinine metabolic process] which results in increased abundance of the compound], in Plasma (PMID 34081941)
- [[Air Pollutants results in increased abundance of [Particulate Matter co-treated with Ozone]] which affects creatinine metabolic process] which results in increased abundance of the compound, in Urine (PMID 36423397)
- allicin inhibits the reaction [[Cyclosporine affects creatinine metabolic process] which results in increased abundance of the compound], in Serum (PMID 27596067)
- [Allura Red AC Dye affects creatinine metabolic process] which results in increased abundance of the compound, in Serum (PMID 30280050)
- [Aluminum Chloride results in increased creatinine metabolic process] which results in increased abundance of the compound, in Serum (PMID 35526705)
- Amlodipine inhibits the reaction [[Iohexol affects creatinine metabolic process] which results in increased abundance of the compound], in Serum (PMID 36207783)
- [anethole affects creatinine metabolic process] which results in increased abundance of the compound, in Serum (PMID 22317828)
- anethole inhibits the reaction [[Doxorubicin affects creatinine metabolic process] which results in increased abundance of the compound], in Serum (PMID 39029857)
- [Antivenins co-treated with varespladib] inhibits the reaction [[micrurus venom affects creatinine metabolic process] which results in increased abundance of the compound], in Serum (PMID 34774704)
- Antivenins inhibits the reaction [[micrurus venom affects creatinine metabolic process] which results in increased abundance of the compound], in Serum (PMID 34774704)
- [aristolochic acid I affects creatinine metabolic process] which results in increased abundance of the compound, in Serum (PMID 35690179)
- [[Arsenic co-treated with quinalphos] affects creatinine metabolic process] which results in decreased abundance of the compound, in Kidney, Plasma (PMID 32270456)
- [Arsenic results in decreased creatinine metabolic process] which results in increased abundance of the compound, in Plasma (PMID 24348802)
- [Arsenic Trioxide affects creatinine metabolic process] which results in increased abundance of the compound, in Serum (PMID 37689273)
- Arsenic Trioxide inhibits the reaction [[Cisplatin affects creatinine metabolic process] which results in decreased abundance of the compound], in Urine (PMID 31612257)
- Arsenic Trioxide inhibits the reaction [[Cisplatin affects creatinine metabolic process] which results in increased abundance of the compound], in Serum (PMID 31612257)
- Arsenic Trioxide promotes the reaction [Curcumin inhibits the reaction [[Cisplatin affects creatinine metabolic process] which results in decreased abundance of the compound]], in Urine (PMID 31612257)
- Arsenic Trioxide promotes the reaction [Curcumin inhibits the reaction [[Cisplatin affects creatinine metabolic process] which results in increased abundance of the compound]], in Serum (PMID 31612257)
- [Arsenic Trioxide results in decreased creatinine metabolic process] which results in increased abundance of the compound, in Plasma (PMID 30368975)
- [Atorvastatin co-treated with dapagliflozin] inhibits the reaction [[[Fructose co-treated with Dietary Fats] affects creatinine metabolic process] which results in increased abundance of the compound], in Serum (PMID 32259528)
- Atractyloside inhibits the reaction [cilnidipine inhibits the reaction [[Iohexol affects creatinine metabolic process] which results in increased abundance of the compound]], in Serum (PMID 36207783)
- Atractyloside promotes the reaction [[Iohexol affects creatinine metabolic process] which results in increased abundance of the compound], in Serum (PMID 36207783)
- [Atrazine affects creatinine metabolic process] which results in increased abundance of the compound, in Serum (PMID 34600026)
- [azo rubin S affects creatinine metabolic process] which results in increased abundance of the compound, in Serum (PMID 22317828)
- [Benzo(a)pyrene affects creatinine metabolic process] which results in increased abundance of the compound, in Lung (PMID 36736873)
- [Benzoic Acid affects creatinine metabolic process] which results in increased abundance of the compound, in Serum (PMID 29981020)
- Berberine inhibits the reaction [[Cisplatin affects creatinine metabolic process] which results in increased abundance of the compound], in Serum (PMID 39645019)
- bergenin inhibits the reaction [[Cadmium affects creatinine metabolic process] which results in increased abundance of the compound], in Serum (PMID 37949422)
- beta-amyrin inhibits the reaction [[Glycerol affects creatinine metabolic process] which results in increased abundance of the compound], in Serum (PMID 32081053)
- Betaine inhibits the reaction [[Doxorubicin affects creatinine metabolic process] which results in increased abundance of the compound], in Serum (PMID 37840533)
- bisacurone inhibits the reaction [[[Dietary Sugars co-treated with Dietary Fats co-treated with Streptozocin] affects creatinine metabolic process] which results in increased abundance of the compound], in Serum (PMID 36510688)
- [bisphenol A affects creatinine metabolic process] which results in increased abundance of the compound, in Serum (PMID 31091348, 33985639, 39722417)
- bisphenol A diglycidyl ether inhibits the reaction [7-hydroxycoumarin inhibits the reaction [[Glycerol affects creatinine metabolic process] which results in increased abundance of the compound]], in Serum (PMID 34409680)
- bisphenol A diglycidyl ether inhibits the reaction [mangiferin inhibits the reaction [[Methotrexate affects creatinine metabolic process] which results in increased abundance of the compound]], in Serum (PMID 36249937)
- bisphenol A diglycidyl ether inhibits the reaction [stevioside inhibits the reaction [[Glycerol affects creatinine metabolic process] which results in increased abundance of the compound]], in Serum (PMID 32737941)
- [bisphenol A results in increased creatinine metabolic process] which results in increased abundance of the compound, in Plasma (PMID 30997025)
- boric acid inhibits the reaction [[Acrylamide results in decreased creatinine metabolic process] which results in increased abundance of the compound], in Plasma (PMID 29913234)
- boric acid inhibits the reaction [[Arsenic Trioxide results in decreased creatinine metabolic process] which results in increased abundance of the compound], in Plasma (PMID 30368975)
- [boric acid results in increased abundance of Boron] inhibits the reaction [[Acetaminophen affects creatinine metabolic process] which results in increased abundance of the compound], in Serum (PMID 35020164)
- [boric acid results in increased abundance of Boron] inhibits the reaction [[bisphenol A results in increased creatinine metabolic process] which results in increased abundance of the compound], in Plasma (PMID 30997025)
- Bosentan inhibits the reaction [[[sodium arsenite results in increased abundance of Arsenic] which affects creatinine metabolic process] which results in increased abundance of the compound], in Serum (PMID 33026618)
- [brilliant blue affects creatinine metabolic process] which results in increased abundance of the compound, in Serum (PMID 22317828)
- [butralin affects creatinine metabolic process] which results in increased abundance of the compound, in Serum (PMID 34240313)
- Butyric Acid inhibits the reaction [[[Ethylene Glycol co-treated with Calcium Oxalate] affects creatinine metabolic process] which results in increased abundance of the compound], in Serum (PMID 37414240)
- [Cadmium affects creatinine metabolic process] which results in increased abundance of the compound, in Serum (PMID 36052148, 37224935, 37949422)
- [Cadmium affects creatinine metabolic process] which results in increased abundance of the compound, in Kidney (PMID 37342552)
- [Cadmium Chloride affects creatinine metabolic process] which results in increased abundance of the compound, in Serum (PMID 33127495)
- [Cadmium Chloride results in decreased creatinine metabolic process] which results in increased abundance of the compound, in Plasma (PMID 32738273)
- [Cadmium Chloride results in decreased creatinine metabolic process] which results in increased abundance of the compound, in Serum (PMID 35122928)
- [[Cadmium Chloride results in increased abundance of Cadmium] which affects creatinine metabolic process] which results in increased abundance of the compound, in Serum (PMID 31639282, 35384154)
- [Cadmium Chloride results in increased creatinine metabolic process] which results in increased abundance of the compound, in Serum (PMID 29286200)
- caffeic acid inhibits the reaction [[Valproic Acid results in decreased creatinine metabolic process] which results in increased abundance of the compound], in Serum (PMID 29968957)
- [cannabigerol affects creatinine metabolic process] which results in decreased abundance of the compound, in Blood (PMID 36796712)
- [Cantharidin results in decreased creatinine metabolic process] which results in increased abundance of the compound, in Blood (PMID 35398186)
- [carbendazim affects creatinine metabolic process] which results in increased abundance of the compound, in Plasma (PMID 27268782)
- Carnitine inhibits the reaction [[Methotrexate affects creatinine metabolic process] which results in increased abundance of the compound], in Serum (PMID 37312617)
- [Chlorophyll affects creatinine metabolic process] which results in increased abundance of the compound, in Serum (PMID 29981020)
- [Chlorpyrifos affects creatinine metabolic process] which results in increased abundance of the compound, in Serum (PMID 33908150, 38849050, 39419344)
- [Chlorpyrifos affects creatinine metabolic process] which results in increased abundance of the compound, in Plasma (PMID 27268782)
- [[Chlorpyrifos co-treated with carbendazim] affects creatinine metabolic process] which results in increased abundance of the compound, in Plasma (PMID 27268782)
- [[Chlorpyrifos co-treated with Dimethoate] affects creatinine metabolic process] which results in increased abundance of the compound, in Serum (PMID 39419344)
- Cholecalciferol inhibits the reaction [[Doxorubicin affects creatinine metabolic process] which results in increased abundance of the compound], in Serum (PMID 32812453)
- [chromium hexavalent ion affects creatinine metabolic process] which results in increased abundance of the compound, in Serum (PMID 36108929)
- chrysin inhibits the reaction [[Cadmium affects creatinine metabolic process] which results in increased abundance of the compound], in Serum (PMID 37224935)
- cilnidipine inhibits the reaction [[Iohexol affects creatinine metabolic process] which results in increased abundance of the compound], in Serum (PMID 36207783)
- [Cisplatin affects creatinine metabolic process] which results in decreased abundance of the compound, in Urine (PMID 31612257)
- [Cisplatin affects creatinine metabolic process] which results in increased abundance of the compound, in Serum (PMID 29216766, 31612257, 33522649)
- [Cisplatin affects creatinine metabolic process] which results in increased abundance of the compound, in Plasma (PMID 29599129, 37561086)
- [Cisplatin results in decreased creatinine metabolic process] which results in increased abundance of the compound, in Serum (PMID 28902463, 31926187, 32777238)
- [Cisplatin results in decreased creatinine metabolic process] which results in increased abundance of the compound, in Plasma (PMID 28414026, 30682439)
- [Cisplatin results in decreased creatinine metabolic process] which results in increased abundance of the compound, in Blood (PMID 30291731)
- [Clay affects creatinine metabolic process] which results in increased abundance of the compound, in Serum (PMID 34517062)
- coenzyme Q10 inhibits the reaction [[lead acetate affects creatinine metabolic process] which results in increased abundance of the compound], in Serum (PMID 32116774)
- [Colistin affects creatinine metabolic process] which results in increased abundance of the compound, in Serum (PMID 33882723)
- [Copper Sulfate results in decreased creatinine metabolic process] which results in increased abundance of the compound, in Serum (PMID 30431687)
- [[Cromolyn Sodium co-treated with adefovir co-treated with Probenecid] affects creatinine metabolic process] which results in decreased abundance of the compound, in Serum (PMID 35114312)
- Cromolyn Sodium inhibits the reaction [[[adefovir co-treated with Probenecid] affects creatinine metabolic process] which results in increased abundance of the compound], in Serum (PMID 35114312)
- [cupric nitrilotriacetate affects creatinine metabolic process] which results in increased abundance of the compound, in Kidney (PMID 36305384)
- Curcumin analog inhibits the reaction [[Copper Sulfate results in decreased creatinine metabolic process] which results in increased abundance of the compound], in Serum (PMID 30431687)
- Curcumin inhibits the reaction [[Cisplatin affects creatinine metabolic process] which results in decreased abundance of the compound], in Urine (PMID 31612257)
- Curcumin inhibits the reaction [[Cisplatin affects creatinine metabolic process] which results in increased abundance of the compound], in Serum (PMID 31612257)
- Curcumin inhibits the reaction [[Copper Sulfate results in decreased creatinine metabolic process] which results in increased abundance of the compound], in Serum (PMID 30431687)
- Curcumin inhibits the reaction [[decamethrin affects creatinine metabolic process] which results in increased abundance of the compound], in Serum (PMID 31454128)
- Curcumin inhibits the reaction [[Fenitrothion affects creatinine metabolic process] which results in increased abundance of the compound], in Serum (PMID 34802538)
- Curcumin inhibits the reaction [[Potassium Dichromate affects creatinine metabolic process] which results in increased abundance of the compound], in Serum (PMID 32980475)
- Curcumin inhibits the reaction [[Tartrazine affects creatinine metabolic process] which results in increased abundance of the compound], in Serum (PMID 28239801)
- Curcumin promotes the reaction [Arsenic Trioxide inhibits the reaction [[Cisplatin affects creatinine metabolic process] which results in decreased abundance of the compound]], in Urine (PMID 31612257)
- Curcumin promotes the reaction [Arsenic Trioxide inhibits the reaction [[Cisplatin affects creatinine metabolic process] which results in increased abundance of the compound]], in Serum (PMID 31612257)
- [Cyclophosphamide affects creatinine metabolic process] which results in increased abundance of the compound, in Kidney (PMID 36198566)
- [Cyclosporine affects creatinine metabolic process] which results in increased abundance of the compound, in Serum (PMID 27596067)
- [dapagliflozin co-treated with Atorvastatin] inhibits the reaction [[[Dietary Fats co-treated with Fructose] affects creatinine metabolic process] which results in increased abundance of the compound], in Serum (PMID 34939712)
- dapagliflozin inhibits the reaction [[Colistin affects creatinine metabolic process] which results in increased abundance of the compound], in Serum (PMID 33882723)
- dapagliflozin inhibits the reaction [[[Dietary Fats co-treated with Fructose] affects creatinine metabolic process] which results in increased abundance of the compound], in Serum (PMID 34939712)
- dapagliflozin inhibits the reaction [[[Dietary Fats co-treated with Streptozocin] affects creatinine metabolic process] which results in increased abundance of the compound], in Serum (PMID 34391751)
- dapagliflozin inhibits the reaction [[[Fructose co-treated with Dietary Fats] affects creatinine metabolic process] which results in increased abundance of the compound], in Serum (PMID 32259528)
- dapagliflozin inhibits the reaction [[Streptozocin affects creatinine metabolic process] which results in increased abundance of the compound], in Serum (PMID 37352119)
- dapagliflozin inhibits the reaction [[[Streptozocin co-treated with Fructose] results in decreased creatinine metabolic process] which results in increased abundance of the compound], in Blood (PMID 30551545)
- [decamethrin affects creatinine metabolic process] which results in increased abundance of the compound, in Serum (PMID 31454128)
- Deferoxamine inhibits the reaction [[Copper Sulfate results in decreased creatinine metabolic process] which results in increased abundance of the compound], in Serum (PMID 30431687)
- [Dicamba results in decreased creatinine metabolic process] which results in increased abundance of the compound, in Serum (PMID 25863332)
- [Dietary Fats affects creatinine metabolic process] which results in increased abundance of the compound, in Serum (PMID 29441829, 31981641, 39828067)
- [[Dietary Fats co-treated with Fructose] affects creatinine metabolic process] which results in increased abundance of the compound, in Serum (PMID 34939712)
- [[Dietary Fats co-treated with Streptozocin] affects creatinine metabolic process] which results in increased abundance of the compound, in Serum (PMID 34391751)
- [Dietary Fats results in decreased creatinine metabolic process] which results in increased abundance of the compound, in Plasma (PMID 27551045, 34081941)
- [[Dietary Sugars co-treated with Dietary Fats co-treated with Streptozocin] affects creatinine metabolic process] which results in increased abundance of the compound, in Serum (PMID 36510688)
- [Diethylhexyl Phthalate affects creatinine metabolic process] which results in increased abundance of the compound, in Serum (PMID 35510228)
- [[Diethylnitrosamine co-treated with ferric nitrilotriacetate] results in decreased creatinine metabolic process] which results in increased abundance of the compound, in Serum (PMID 30098279)
- diphenyldiselenide inhibits the reaction [[Streptozocin affects creatinine metabolic process] which results in increased abundance of the compound], in Serum (PMID 33639173)
- [Doxorubicin affects creatinine metabolic process] which results in increased abundance of the compound, in Serum (PMID 19558898, 31830546, 32812453)
- [Doxorubicin results in decreased creatinine metabolic process] which results in increased abundance of the compound, in Serum (PMID 31376360)
- eleostearic acid inhibits the reaction [[sodium arsenite affects creatinine metabolic process] which results in increased abundance of the compound], in Plasma (PMID 23422533)
- Ellagic Acid inhibits the reaction [[chromium hexavalent ion affects creatinine metabolic process] which results in increased abundance of the compound], in Serum (PMID 36108929)
- Ellagic Acid inhibits the reaction [[Streptozocin affects creatinine metabolic process] which results in increased abundance of the compound], in Serum (PMID 34661493)
- [endotoxin, Escherichia coli results in decreased creatinine metabolic process] which results in increased abundance of the compound, in Plasma (PMID 12006805)
- [[Ethylene Glycol co-treated with Calcium Oxalate] affects creatinine metabolic process] which results in increased abundance of the compound, in Serum (PMID 37414240)

Compound: Creatinine (MeSH D003404)
